Pathway figure: Schematic pathway showing a possible role for STC2 in affecting the PERK signalling pathway
Paper: Stanniocalcin 2 alters PERK signalling and reduces cellular injury during cerulein induced pancreatitis in mice. Elena N Fazio, et al. BMC Cell Biol. 2011;12:17-17. PMC3224136, Figure 7
Possible Homo sapiens genes, matched automatically to the figure's text: EIF2A, ATF4, STC2, ATF3

Caption: Schematic pathway showing a possible role for STC2 in affecting the PERK signalling pathway. The increased accumulation of ATF4 leads to increased expression of GADD34, ATF3 and STC2. Elevated levels of STC2 can alter both PERK phosphorylation and ATF4 levels through as yet undetermined mechanisms (dashed arrows), as well as promote reduced damage during pancreatic injury. Whether this protective effect of STC2 is a normal function of the protein needs to be clarified.
